VPREB1: innate immunity interactions
Curated in InnateDB. Organism: Homo sapiens.

- EBF1 physically associates with VPREB1 promoter (physical association; EBF1 DNA, VPREB1 DNA). chromatin immunoprecipitation assay, B cell, leukemia cell line, PMID 11994467